Pathway: (R)-pantothenate biosynthesis
Organism: Leptospira interrogans serogroup Icterohaemorrhagiae serovar Lai (strain 56601)

Class: Cofactor biosynthesis

Sub-pathway: (R)-pantoate from 3-methyl-2-oxobutanoate
Step 1 of 2: 3-methyl-2-oxobutanoate hydroxymethyltransferase, gene panB (LA_3958), UniProt Q8EZ98, EC 2.1.2.11
  (6R)-5,10-methylene-5,6,7,8-tetrahydrofolate + 3-methyl-2-oxobutanoate + H2O = 2-dehydropantoate + (6S)-5,6,7,8-tetrahydrofolate [RHEA:11824]
  Cofactors: Mg(2+)
  Location: Cytoplasm
  Evidence for the pathway: by sequence model

Sub-pathway: beta-alanine from L-aspartate
Step 1 of 1: Aspartate 1-decarboxylase, gene panD (LA_1729), UniProt Q8CVE9, EC 4.1.1.11
  L-aspartate + H(+) = beta-alanine + CO2 [RHEA:19497]
  Cofactors: pyruvate
  Location: Cytoplasm
  Evidence for the pathway: by sequence model

Sub-pathway: (R)-pantothenate from (R)-pantoate and beta-alanine
Step 1 of 1: Pantothenate synthetase, gene panC (LA_2514), UniProt Q8F394, EC 6.3.2.1
  (R)-pantoate + beta-alanine + ATP = (R)-pantothenate + AMP + diphosphate + H(+) [RHEA:10912]
  Location: Cytoplasm
  Function: Catalyzes the condensation of pantoate with beta-alanine in an ATP-dependent reaction via a pantoyl-adenylate intermediate.
  Evidence for the pathway: by sequence model
